MNXR144799: Unbranched phosphatidylglycerol synthesis

Reaction: 0.0005013 Phosphatidylglycerol ditetradecanoyl (MNXM145672) + 0.0004623 Phosphatidylglycerol dihexadecanoyl (MNXM734043) + 0.000429 Phosphatidylglycerol dioctadecanoyl (MNXM737494) = Unbranched phosphatidylglycerol (MNXM22366)
Not balanced or not checked.

The same reaction in each source database:
- ModelSEED rxn12468 (Unbranched phosphatidylglycerol synthesis): 0.0005013 Phosphatidylglycerol ditetradecanoyl + 0.0004623 Phosphatidylglycerol dihexadecanoyl + 0.000429 Phosphatidylglycerol dioctadecanoyl = Unbranched phosphatidylglycerol
